Organism: Streptococcus gordonii

Sub-pathway: N-formimidoyl-L-glutamate from L-histidine
Step 3 of 3: Imidazolonepropionase, gene hutI, UniProt P42358, EC 3.5.2.7
  4-imidazolone-5-propanoate + H2O = N-formimidoyl-L-glutamate [RHEA:23660]
  Cofactors: Zn(2+), Fe(3+)
  Location: Cytoplasm
  Function: Catalyzes the hydrolytic cleavage of the carbon-nitrogen bond in imidazolone-5-propanoate to yield N-formimidoyl-L-glutamate. It is the third step in the universal histidine degradation pathway.

Pathway: L-histidine degradation into L-glutamate (amino-acid degradation) in Streptococcus gordonii.
